One subsystem of Canto-Encalada2022-FBA of simultaneous degradation of ammonia and pollutants (BioModels BIOMD0000001061), a genome-scale metabolic model of Nitrosomonas europaea: 2 reactions and 2 genes.
The model assigns no subsystems; reactions are grouped by the KEGG pathway of their KEGG reaction, so a group may be only a fragment of its pathway.

- H+ + NADH + D-Glyceraldehyde <-> Glycerol + NAD+ in the cytosol. Alcohol dehydrogenase (glycerol) (EC 1.1.1.21, 1.1.1.72), encoded by ALW85_RS04745.
- ATP + Glycerol -> ADP + Glycerol 3-phosphate + H+ in the cytosol. Glycerol kinase (EC 2.7.1.30), encoded by ALW85_RS01085.

Subsystem: Glycerolipid metabolism